Organism: Homo sapiens
Source: MitoCarta3.0 (Rath et al. 2021, PMID:33174596)

Members (23):
- ACP6 (acid phosphatase 6, lysophosphatidic): (intermembrane space)
- AGK (acylglycerol kinase): (inner membrane)
- AGPAT4 (1-acylglycerol-3-phosphate O-acyltransferase 4): (outer membrane)
- AGPAT5 (1-acylglycerol-3-phosphate O-acyltransferase 5): (outer membrane)
- CHPT1 (choline phosphotransferase 1): (inner membrane)
- GPAM (glycerol-3-phosphate acyltransferase, mitochondrial): (membrane)
- GPAT2 (glycerol-3-phosphate acyltransferase 2, mitochondrial): (outer membrane)
- LACTB (lactamase beta): (intermembrane space)
- OSBPL1A (oxysterol binding protein like 1A)
- PGS1 (phosphatidylglycerophosphate synthase 1): (inner membrane)
- PISD (phosphatidylserine decarboxylase): (inner membrane)
- PNPLA8 (patatin like domain 8, phospholipase A2): (inner membrane)
- PRDX6 (peroxiredoxin 6)
- PRELID1 (PRELI domain containing 1): (intermembrane space)
- PRELID3A (PRELI domain containing 3A): (intermembrane space)
- PRELID3B (PRELI domain containing 3B): (intermembrane space)
- PTPMT1 (protein tyrosine phosphatase mitochondrial 1): (inner membrane)
- SERAC1 (serine active site containing 1): (outer membrane)
- SPHK2 (sphingosine kinase 2): (inner membrane)
- SPTLC2 (serine palmitoyltransferase long chain base subunit 2): (membrane)
- STARD7 (StAR related lipid transfer domain containing 7): (intermembrane space)
- TAMM41 (TAM41 mitochondrial translocator assembly and maintenance homolog): (inner membrane)
- TRIAP1 (TP53 regulated inhibitor of apoptosis 1): (intermembrane space)

Mitochondrial pathway: Phospholipid metabolism
Parent terms: is a Lipid metabolism
